Curated chemical-gene interactions, Comparative Toxicogenomics Database
Organism: organism not stated

The compound results in decreased activity of protein:
- REN (PMID 15662231)

Compound: aliskiren (MeSH C446481)
